Relations of Homo sapiens KRT79 in Comparative Toxicogenomics Database, through Pathway Commons
Gene-to-gene relations here were derived automatically, often by joining two papers through a shared chemical. They need not mean that one gene acts on the other.

KRT79 is affected by Arsenic [PMID 32525701]; Bisphenol B [PMID 34186270]; CGP 52608 [PMID 28238834]; Lactic Acid [PMID 30851411]; aflatoxin B1 [PMID 27153756]; aristolochic acid A [PMID 33212167]; benzo[a]pyrene [PMID 27901495]; copper(II) sulfate [PMID 20599845]; perfluorooctanoic acid [PMID 26879310].
KRT79 is in a complex with RORA.